MNXR182401: NADH:ubiquinone oxidoreductase (Na+-translocating)

Reaction: NADH (MNXM10) [side 1] + ubiquinone-10 (MNXM1364539) [side 1] + H(+) (MNXM1) [side 1] + Na(+) (MNXM27) [side 1] = ubiquinol-10 (MNXM1108515) [side 1] + Na(+) (MNXM27) [side 2] + NAD(+) (MNXM8) [side 1]
Mass and charge balanced. Transport between compartments.
Compounds:
- NADH (MNXM10; chebi:57945), C21H27N7O14P2, charge -2, SMILES NC(=O)C1=CN([C@@H]2O[C@H](COP(=O)([O-])OP(=O)([O-])OC[C@H]3O[C@@H](N4C=NC5=C4N=CN=C5N)[C@H](O)[C@@H]3O)[C@@H](O)[C@H]2O)C=CC1
- ubiquinone-10 (MNXM1364539; chebi:46245), C59H90O4, charge 0, SMILES COC1=C(OC)C(=O)C(C/C=C(\C)CC/C=C(\C)CC/C=C(\C)CC/C=C(\C)CC/C=C(\C)CC/C=C(\C)CC/C=C(\C)CC/C=C(\C)CC/C=C(\C)CCC=C(C)C)=C(C)C1=O
- H(+) (MNXM1; mnx:PROTON), H, charge 1, SMILES [H+]
- Na(+) (MNXM27; chebi:29101), Na, charge 1, SMILES [Na+]
- ubiquinol-10 (MNXM1108515; chebi:64183), C59H92O4, charge 0, SMILES COC1=C(O)C(C)=C(C/C=C(\C)CC/C=C(\C)CC/C=C(\C)CC/C=C(\C)CC/C=C(\C)CC/C=C(\C)CC/C=C(\C)CC/C=C(\C)CC/C=C(\C)CCC=C(C)C)C(O)=C1OC
- NAD(+) (MNXM8; chebi:57540), C21H26N7O14P2, charge -1, SMILES NC(=O)C1=CC=C[N+]([C@@H]2O[C@H](COP(=O)([O-])OP(=O)([O-])OC[C@H]3O[C@@H](N4C=NC5=C4N=CN=C5N)[C@H](O)[C@@H]3O)[C@@H](O)[C@H]2O)=C1
EC numbers: 1.6.5.8 (Transferred entry: 7.2.1.1)

The same reaction in each source database:
- ModelSEED rxn37571 (NADH:ubiquinone oxidoreductase (Na+-translocating); (Na+-NQR); NADH:ubiquinone reductase (Na+-transporting); Na+-translocating NADH-quinone reductase; TRANS-RXN-214.ce.metaexp.CPD-9958_UBIQUINONE-10): NADH [inside] + H+ [inside] + Na+ [inside] + Ubidecarenone [inside] = NAD [inside] + Na+ [outside] + ubiquinol(10) [inside]
